A mathematical model


Species
- NFAT_phosphorylated: initial 1e+06
- NFAT_dephosphorylated: initial 0
- NFAT_transported: initial (1000000.0 * (1.0 - (NFAT_dephosphorylated * VC_SpConcFactor_mole_litre_1_uM_1) - (NFAT_phosphorylated * VC_SpConcFactor_mole_litre_1_uM_1)))
- stimulus: initial (1000000.0 * ((t - (floor((t / ModelValue_13)) * ModelValue_13)) < ModelValue_17))

Reactions
1. Dephosphorylation: NFAT_phosphorylated <=> NFAT_dephosphorylated
   modifier: stimulus (raises the rate)
   rate = (sbmlRateFactor * k1 * NFAT_phosphorylated * NFAT_phosphorylated_ConcFactor * stimulus * stimulus_ConcFactor)
   with sbmlRateFactor = 1e+06 uM.litre.mole-1, NFAT_phosphorylated_ConcFactor = 1e-06 mole.litre-1.uM-1, stimulus_ConcFactor = 1e-06 mole.litre-1.uM-1
   in Jurkat_cell
2. Phosphorylation: NFAT_dephosphorylated <=> NFAT_phosphorylated
   rate = (sbmlRateFactor * k2 * NFAT_dephosphorylated * NFAT_dephosphorylated_ConcFactor)
   with sbmlRateFactor = 1e+06 uM.litre.mole-1, NFAT_dephosphorylated_ConcFactor = 1e-06 mole.litre-1.uM-1
   in Jurkat_cell
3. Translocation: NFAT_dephosphorylated <=> NFAT_transported
   rate = (sbmlRateFactor * k3 * NFAT_dephosphorylated * NFAT_dephosphorylated_ConcFactor)
   with sbmlRateFactor = 1e+06 uM.litre.mole-1, NFAT_dephosphorylated_ConcFactor = 1e-06 mole.litre-1.uM-1
   in Jurkat_cell
4. Nuclear_export: NFAT_transported <=> NFAT_phosphorylated
   rate = (sbmlRateFactor * k4 * NFAT_transported * NFAT_transported_ConcFactor)
   with sbmlRateFactor = 1e+06 uM.litre.mole-1, NFAT_transported_ConcFactor = 1e-06 mole.litre-1.uM-1
   in Jurkat_cell

Parameters
k1 = 0.359; k2 = 0.147; k3 = 0.06; k4 = 0.035; stim_frequency = 3; VC_SpConcFactor_mole_litre_1_uM_1 = 1e-06 mole.litre-1.uM-1; dNFAT = (100.0 * NFAT_dephosphorylated * VC_SpConcFactor_mole_litre_1_uM_1); pNFAT = (100.0 * NFAT_phosphorylated * VC_SpConcFactor_mole_litre_1_uM_1); tNFAT = (100.0 * NFAT_transported * VC_SpConcFactor_mole_litre_1_uM_1); stim_duration = 1; ModelValue_17 = stim_duration; ModelValue_13 = stim_frequency

This is Tomida2003 - Calcium Oscillatory-induced translocation of nuclear factor of activated T cells (Virtual Cell model).

Publication: PMID 12881417